Pathway figure: Metabolic Pathway of Natural Antioxidants, Antioxidant Enzymes and ROS Providence
Paper: Metabolic Pathway of Natural Antioxidants, Antioxidant Enzymes and ROS Providence. Bernhard Huchzermeyer, et al. Antioxidants (Basel). 2022 Apr;11(4):761. PMC9025363, F3

Caption: Scavenging of ROS. The figure demonstrates two alternative pathways to scavenge ROS produced by the Mehler Reaction: (i) the SOD-CAT pathway (top left) and (ii) the interplay of antioxidant enzymes in the ascorbate–glutathione cycle.
